protein BEX4
KEGG ortholog K28470
Symbol: BEX4

[Genes in model organisms]
* Homo sapiens (human): BEX4
